L20_leader regulon
Paenibacillus sp. JDR-2, RegPrecise 3

Biological process: Ribosome biogenesis
Regulator family: RF00558
Regulog: L20_leader - Bacillales
Regulator type: RNA regulatory element
Size: 3 genes in 1 operons
Method: comparative genomics reconstruction; positions are relative to the first gene's start codon

Regulated operons:
Operon infC-rpmI-rplT
  Element: TGCACAAGCAGAAGC... at -134 (score 39.4)
  infC (Pjdr2_1288): Translation initiation factor 3
  rpmI (Pjdr2_1289): LSU ribosomal protein L35p
  rplT (Pjdr2_1290): LSU ribosomal protein L20p
